Automatic matches of the figure's words to Homo sapiens gene names (unchecked): IFNAR2, TYK2, STAT2, IRF9, IRF7, CXCL10, RNASEL, RNASE1
Automatic matches of the figure's words to Mus musculus gene names (unchecked): Ifne, Ifna, Ifnar2, Tyk2, Stat2, Irf9, Irf7, Cxcl10, Rnasel, Rnase1

Caption: Signal transduction pathway for type I IFNs and a summary of key ISG effects on the virus and mucosal immune response during influenza. Type II IFN (IFN-γ) binds IFNGR1 and IFNGR2 heterodimer receptor on the cell surface, which leads to activation of JAK1 and JAK2, STAT dimerization, and phosphorylation with transcriptional activation of ISGs with the GAS element. Type III IFNs (IFN-λ1, -λ2, and -λ3) signal via ligand binding to IFNLR1 and IL-10R2 subunits of the cell surface receptor, activation of JAK1 and Tyk2 with similar downstream signaling pathways as the type I IFNs. ISGs can be either discrete or common sets for the different IFN families. Biological properties of type I, type II, and type III IFNs as identified in T and B cells [–] do not represent an exhaustive list.
Paper: Passive Broad-Spectrum Influenza Immunoprophylaxis. Cassandra M. Berry, et al. Influenza Res Treat. 2014;2014:267594. PMC4190013, F1
Pathway figure: Signal transduction pathway for type I IFNs and a summary of key ISG effects on the virus and mucosal immune response during influenza
